frangulin A
Homo sapiens, Comparative Toxicogenomics Database, MeSH C000589162

Frangulin A results in decreased activity of protein:
- AKR1B10, AKR1C3, CBR1 (PMID 35065925)

Interactions in context:
- [frangulin A co-treated with frangulin B] results in decreased activity of CYP1A2 protein (PMID 33438235)
